Phospholipid metabolism in Francisella tularensis subsp. tularensis (strain WY96-3418)

Class: Lipid metabolism

Member: Phosphate acyltransferase, gene plsX (FTW_0519), UniProt A4IWY2, EC 2.3.1.274
  a fatty acyl-[ACP] + phosphate = an acyl phosphate + holo-[ACP] [RHEA:42292]
  Location: Cytoplasm
  Evidence for the pathway: by sequence model
